# The Uncharacterized Prokaryotic Membrane Protein-4 (UPMP4) Family (TC 9.B.398)

Transporter Classification Database family. Class 9: Incompletely Characterized Transport Systems; subclass 9.B: Putative transport proteins.

The Uncharacterized Prokaryotic Membrane Protein-4 (UPMP4) Family

The proteins of this family are small, ~140 - 150 aas and have 4 TMSs in a 1 + 1 + 2 TMS arrangement.